Reaction: 3-methyl-2-oxopentanoate (MNXM1363844) + thiamine diphosphate (MNXM256) = CO2 (MNXM13) + 2-Methyl-1-hydroxybutyl-ThPP (MNXM739353)
Not balanced or not checked.
Compounds:
- 3-methyl-2-oxopentanoate (MNXM1363844; chebi:28654), C6H9O3, charge -1, SMILES CCC(C)C(=O)C(=O)[O-]
- thiamine diphosphate (MNXM256; chebi:58937), C12H16N4O7P2S, charge -2, SMILES CC1=NC(N)=C(C[N+]2=CSC(CCOP(=O)([O-])OP(=O)([O-])[O-])=C2C)C=N1
- CO2 (MNXM13; chebi:16526), CO2, charge 0, SMILES O=C=O
- 2-Methyl-1-hydroxybutyl-ThPP (MNXM739353; biggM:2mhob)

The same reaction in each source database:
- BiGG: CO2 CO2 + 2-Methyl-1-hydroxybutyl-ThPP = (S)-3-Methyl-2-oxopentanoate + H+ + Thiamine diphosphate

Names: 3-methyl-2-oxobutanoate dehydrogenase, 3-Methyl-2-oxopentanoate transforming; 3-methyl-2-oxobutanoate dehydrogenase (2-methylpropanoyl-transferring)
EC numbers: 1.2.4.4 (3-methyl-2-oxobutanoate dehydrogenase (2-methylpropanoyl-transferring))
Source identifiers: BiGG MOD_3mop
MetaNetX MNXR145676
